Reaction: CDP diacylglycerol(plasmodium,C18:0,C18:0) + myo-inositol = Phosphatidyl inositol(plasmodium,C18:0,C18:0) + CMP
Not balanced or not checked.

The same reaction in each source database:
- BiGG: CMP C9H12N3O8P + H+ + Phosphatidyl inositol(plasmodium,C18:0,C18:0) = Myo-Inositol + CDP diacylglycerol(plasmodium,C18:0,C18:0)

Names: Phosphatidylinositol synthase(plasmodium,C18:0,C18:0)

Source identifiers: BiGG CDIPTr_18_0_18_3
MetaNetX MNXR155095
